glycopeptide 3
KEGG glycan G00280
Also called: Maltotriose; (Glc)3

Properties:
  Mass: 504.4
  Composition: (Glc)3

Cross-references:
  CCSD
  2354 3008 3018 4776 4777 4780 8448 8756 8757 8758 9067 9519 9541 9543 9546 10018 10111 10772 10773 10912 12160 12242 12253 12477 12478 12479 12481 12482 12483 12495 12548 12549 12550 12551 12555 12560 12561 12562 12563 12564 12566 12567 12568 12575 12577 13544 13545 13547 13548 13552 13761 13783 14407 15051 15229 15518 15682 15916 16763 16784 16916 17137 17237 17239 17241 18063 18128 18347 18352 18376 18818 18819 18820 18821 18822 19572 19692 19741 19963 20755 20760 20863 21474 22412 22503 22522 22633 22634 22817 23085 23086 23113 23772 24204 24286 24833 26035 26036 26133 26367 26423 26424 26593 26646 26680 26696 26761 26787 26790 27936 28134 28164 28177 28263 29301 30140 30467 30669 30673 30719 30720 30721 30722 30723 30724 30725 32712 34113 34229 34262 34279 36063 36719 38745 38861 38944 41686 44747 46470 46639 48047 48048 48050 48051 48052 48298 48492 49306
  GlyTouCan: G33575EC
  JCGGDB: JCGG-STR014631
